Transcription factor E2F1 (E2F1, UniProt Q01094)

Organism: Homo sapiens

Regulation
[G1/S-specific cyclin-D1:Cyclin-dependent kinase 4:Proliferating cell nuclear antigen] activates (+) [Retinoblastoma-associated protein:Transcription factor E2F1]
[Retinoblastoma-associated protein:Transcription factor E2F1] activates (+) [Phosphate:Retinoblastoma-associated protein]
[Cyclin-dependent kinase 2:Proliferating cell nuclear antigen:G1/S-specific cyclin-E1] activates (+) [Retinoblastoma-associated protein:Transcription factor E2F1]

Function
Transcription activator that binds DNA cooperatively with DP proteins through the E2 recognition site, 5'-TTTC[CG]CGC-3' found in the promoter region of a number of genes whose products are involved in cell cycle regulation or in DNA replication. The DRTF1/E2F complex functions in the control of cell-cycle progression from G1 to S phase. E2F1 binds preferentially RB1 in a cell-cycle dependent manner. It can mediate both cell proliferation and TP53/p53-dependent apoptosis. Blocks adipocyte differentiation by binding to specific promoters repressing CEBPA binding to its target gene promoters (PubMed:20176812). Positively regulates transcription of RRP1B (PubMed:20040599).